ribonuclease HI (EC 3.1.26.4): catalytic mechanism

Members of the RNase H family hydrolyze the P-O3' bond of the RNA strand of an RNA-DNA hybrid duplex in the presence of divalent cations such as Mg(II) and Mn(II). RNase HI is found in Escherichia coli and is structurally homologous to the RNase H domain of HIV-1 reverse transcriptase, a target for anti-HIV therapy. Two alternative mechanisms have been proposed for this enzyme. One is a two-metal-ion mechanism where one of the two metal ions activates the attacking hydroxide ion and the other is a general acid-base mechanism where an amino acid residue fulfils this role. Computational studies seem to favour the two metal ion proposal, however NMR and kinetic studies suggest only one metal binds to this protein and that the protein is inactivated by subsequent metal binding events.
Reference protein: Ribonuclease HI, rnhA (P0A7Y4) of Escherichia coli (strain K12)
Reaction: messenger RNA (CHEBI:33699) + water (CHEBI:15377) => 3'-end ribonucleotide(1-) residue (CHEBI:74896) + 5'-end ribonucleotide(1-) residue (CHEBI:137923)

Catalytic residues:
- Asp10 (Asp10 in PDB 1rdd chain A, CATH 3.30.420.10): metal ligand
- Glu48 (Glu48 in PDB 1rdd chain A, CATH 3.30.420.10): increase acidity, increase basicity, unknown
- Asp134 (Asp134 in PDB 1rdd chain A, CATH 3.30.420.10): increase acidity, metal ligand, proton acceptor, proton donor
- Gly11 (Gly11 in PDB 1rdd chain A, CATH 3.30.420.10), main-C: metal ligand
- His124 (His124 in PDB 1rdd chain A, CATH 3.30.420.10): hydrogen bond acceptor, hydrogen bond donor, proton acceptor, proton donor, unknown
- Asp70 (Asp70 in PDB 1rdd chain A, CATH 3.30.420.10): metal ligand

Mechanism proposal 1 (rating 2 of 3): This proposal represents the two metal mechanism. Here the water molecules are activated by Mg(II). Computational studies propose that the reaction proceeds in two steps: (1) catalysed primarily by magnesium ion A and its ligands, a water molecule attacks the scissile phosphate. The transient phosphorane formed as a result of this nucleophilic attack decays by breaking the bond between the phosphate and the ribose oxygen. In the resulting intermediate, the dissociated but unprotonated leaving group forms an alkoxide coordinated to magnesium ion B. (2) The reaction is completed by protonation of the leaving group, with a neutral Asp132 as a likely proton donor.
Step 1. Asp134 abstracts a proton from the metal bound nucleophilic water.
Step 2. The catalytic water is activated by its position in the Mg(II) coordination sphere. The hydroxide attacks the phosphate of RNA in a nucleophilic substitution that results in the cleavage of the phosphate bond, the 5' end of the RNA molecule becomes part of the second Mg(II) coordination sphere. The reaction likely proceeds through a pentavalent transition state.
Step 3. The alkoxide group abstracts a proton from Asp134 to form the second product of the reaction.
Chemical components: inferred reaction step, overall product formed, bimolecular nucleophilic substitution, hydrolysis, native state of enzyme regenerated, overall reactant used, proton transfer
References: Crystal Structures of RNase H Bound to an RNA/DNA Hybrid: Substrate Specificity and Metal-Dependent Catalysis (PMID:15989951); Catalytic mechanism of RNA backbone cleavage by ribonuclease H from quantum mechanics/molecular mechanics simulations. (PMID:21539371); Phosphodiester cleavage in ribonuclease H occurs via an associative two-metal-aided catalytic mechanism. (PMID:18662000)

Mechanism proposal 2 (rating 2 of 3): The basic mechanism is SN2-like inline displacement of the 3' end of the scissile phosphate group by a water nucleophile in a single step, passing through a pentavalent transition state. The water nucleophile is held and activated by His 124, which deprotonates the water molecule, enabling attack as a hydroxide ion. His 124 itself is made more basic by hydrogen bonding to the substrate phosphate group 3' to the scissile phosphodiester bond. The 3' hydroxyl leaving group is activated as a leaving group by protonation by a water molecule; the water molecule itself is acidified by the Mg(II) cation and the 2' hydroxyl of the substrate ribose 5' to the scissile phosphodiester bond. The residues Asp 134 and Glu 48 are important for orienting the water molecules.
Step 1. His124 deprotonates water, which attacks the phosphate of RNA in a nucleophilic substitution that results in the cleavage of the phosphate bond, the 5' end of the RNA molecule reprotonates from magnesium activated water. Reaction proceeds through a pentavalent transition state. The pro-RP-oxygen of the phosphate group 3' to the scissile phosphodiester bond contributes to orient His124 to the best position for catalytic function through the formation of a hydrogen bond [PMID:11076536].
Step 2. Water deprotonates His124, regenerating the enzyme active site.
Chemical components: inferred reaction step, overall product formed, bimolecular nucleophilic substitution, hydrolysis, native state of enzyme regenerated, overall reactant used, proton transfer
References: Catalysis by Escherichia coli ribonuclease HI is facilitated by a phosphate group of the substrate. (PMID:11076536); Investigating the role of conserved residue Asp134 in Escherichia coli ribonuclease HI by site-directed random mutagenesis (PMID:8125123); Crystal structure ofEscherichia coli RNase HI in complex with Mg2+ at 2.8 Å resolution: Proof for a single Mg2+-binding site (PMID:8108376)
